MNXR122845: oxamate amidohydrolase

Reaction: oxalate + NH4(+) = oxamate + H2O
Mass and charge balanced.
EC numbers: 3.5.1.-; 3.5.1.126 (oxamate amidohydrolase)

The same reaction in each source database:
- KEGG R11617 (oxamate amidohydrolase): Oxamate + H2O <=> Oxalate + Ammonia
- MetaCyc RXN-9509: oxamate + H2O = oxalate + ammonium
- Rhea 51512: oxamate + H2O = oxalate + NH4(+)
- ModelSEED rxn25636 (oxalate aminohydrolase; RXN-9509.c): H2O + Oxamate = NH3 + Oxalate
- ModelSEED rxn44840: H2O + Oxamate = Oxalate + NH4+
